MNXR193468: CDP-abequose:alpha-D-Man-(1->4)-alpha-L-Rha-(1->3)-alpha-D-Gal-PP-Und alpha-1,3-abequosyltransferase

Reaction: CDP (MNXM1102191) + alpha-D-Par-(1->3)-alpha-D-Man-(1->4)-alpha-L-Rha-(1->3)-alpha-D-Gal-PP-Und (MNXM1132497) + H(+) (MNXM1) = CDP-alpha-D-paratose (MNXM726906) + alpha-D-Man-(1->4)-alpha-L-Rha-(1->3)-alpha-D-Gal-di-trans,octa-cis-undecaprenyl diphosphate (MNXM738325)
Mass and charge balanced.
Compounds:
- CDP (MNXM1102191; chebi:58069), C9H12N3O11P2, charge -3, SMILES NC1=NC(=O)N([C@@H]2O[C@H](COP(=O)([O-])OP(=O)([O-])[O-])[C@@H](O)[C@H]2O)C=C1
- alpha-D-Par-(1->3)-alpha-D-Man-(1->4)-alpha-L-Rha-(1->3)-alpha-D-Gal-PP-Und (MNXM1132497; metacycM:CPD-23739), C79H130O24P2, charge -2, SMILES CC(C)=CCC/C(C)=C/CC/C(C)=C/CC/C(C)=C\CC/C(C)=C\CC/C(C)=C\CC/C(C)=C\CC/C(C)=C\CC/C(C)=C\CC/C(C)=C\CC/C(C)=C\COP(=O)([O-])OP(=O)([O-])O[C@H]1O[C@H](CO)[C@H](O)[C@H](O[C@@H]2O[C@@H](C)[C@H](O[C@H]3O[C@H](CO)[C@@H](O)[C@H](O[C@H]4O[C@H](C)[C@@H](O)C[C@H]4O)[C@@H]3O)[C@@H](O)[C@H]2O)[C@H]1O
- H(+) (MNXM1; mnx:PROTON), H, charge 1, SMILES [H+]
- CDP-alpha-D-paratose (MNXM726906; chebi:70785), C15H23N3O14P2, charge -2, SMILES C[C@H]1O[C@H](OP(=O)([O-])OP(=O)([O-])OC[C@H]2O[C@@H](N3C=CC(N)=NC3=O)[C@H](O)[C@@H]2O)[C@H](O)C[C@@H]1O
- alpha-D-Man-(1->4)-alpha-L-Rha-(1->3)-alpha-D-Gal-di-trans,octa-cis-undecaprenyl diphosphate (MNXM738325; chebi:157670), C73H120O21P2, charge -2, SMILES CC(C)=CCC/C(C)=C/CC/C(C)=C/CC/C(C)=C\CC/C(C)=C\CC/C(C)=C\CC/C(C)=C\CC/C(C)=C\CC/C(C)=C\CC/C(C)=C\CC/C(C)=C\COP(=O)([O-])OP(=O)([O-])O[C@H]1O[C@H](CO)[C@H](O)[C@H](O[C@@H]2O[C@@H](C)[C@H](O[C@H]3O[C@H](CO)[C@@H](O)[C@H](O)[C@@H]3O)[C@@H](O)[C@H]2O)[C@H]1O
EC numbers: 2.4.1.60 (CDP-abequose:alpha-D-Man-(1->4)-alpha-L-Rha-(1->3)-alpha-D-Gal-PP-Und alpha-1,3-abequosyltransferase)

The same reaction in each source database:
- MetaCyc RXN-21854: CDP-alpha-D-paratose + alpha-D-Man--(1->4)-alpha-L-Rha-(1->3)-alpha-D-Gal-PP-Und => alpha-D-Par-(1->3)-alpha-D-Man-(1->4)-alpha-L-Rha-(1->3)-alpha-D-Gal-PP-Und + CDP + H+
